A drug

Properties:
Formula: C26H27F3N2O3
Exact mass: 472.1974
Mol weight: 472.50

Efficacy:
Anti-inflammatory, Antirheumatic, Prostaglandin receptor antagonist

Targets:
PTGER4

Pathways of the targets:
Neuroactive ligand-receptor interaction (hsa04080)
Inflammatory mediator regulation of TRP channels (hsa04750)

This drug is Vorbipiprant (USAN/INN).
KEGG drug D12971

Classification:
Target-based classification of drugs > G Protein-coupled receptors > Rhodopsin family > Prostaglandin > PTGER4

Comment:
Immunomodulator for tumors and autoimmune diseases
Chemical structure group: DG03324

Cross-references:
CAS: 1417742-86-9
PubChem: 503268991
